# Chordin (gene CHRD, UniProt Q9Z0E2, HMDBP14523)

Organism: Mus musculus
Specific function: Dorsalizing factor. Key developmental protein that dorsalizes early vertebrate embryonic tissues by binding to ventralizing TGF-beta family bone morphogenetic proteins (BMPs) and sequestering them in latent complexes.
Domains: VWC (PF00093), CHRD (PF07452)

## Associated metabolites
TGF-beta

## Pathways
TGF-beta signaling pathway (map04350)

## Gene Ontology
Biological process: negative regulation of cell migration; central nervous system development; pattern specification process; forebrain development; skeletal system development; osteoblast differentiation; dorsal/ventral pattern formation; mesoderm formation; positive regulation of cell adhesion; gastrulation with mouth forming second; negative regulation of osteoblast differentiation; negative regulation of BMP signaling pathway; positive regulation of mesenchymal cell proliferation; BMP signaling pathway involved in spinal cord dorsal/ventral patterning
Cellular component: extracellular space
Molecular function: heparin binding; syndecan binding

## References
PMID 9782094, PMID 11260715